Disease: Multiple pterygium syndrome
KEGG disease H00986
Category: Congenital malformation

The multiple pterygium syndromes (MPS) are a spectrum of phenotypically heterogenous disorders that can be divided into prenatally lethal (LMPS) and nonlethal Escobar (EVMPS) types. The clinical features of MPS are congenital joint contractures (arthrogryposis) and multiple skin webbing (pterygia). Patients may have other developmental defects such as micrognathia, ptosis, and cleft palate. The genes that encode subunits of the embryonal acetylcholine receptor are linked to this disease.

## Genes
  (LMPS, EVMPS) CHRNG (cholinergic receptor nicotinic gamma subunit)
  (LMPS) CHRNA1 (cholinergic receptor nicotinic alpha 1 subunit)
  (LMPS) CHRND (cholinergic receptor nicotinic delta subunit)

## Pathways
  Neuroactive ligand-receptor interaction (hsa04080)

## Subgroups
  Multiple pterygium syndrome, lethal type (LMPS)
  Multiple pterygium syndrome, Escobar variant (EVMPS)

## Classification
  Human diseases in ICD-11 classification > 20 Developmental anomalies > Multiple developmental anomalies or syndromes > LD26  Syndromes with limb anomalies as a major feature

## Cross-references
  ICD-11: LD26.40
  MeSH: C537377
  OMIM: 265000 253290

## References
  Ramer JC et al. Multiple pterygium syndrome. An overview. Am J Dis Child 142:794-8 (1988) PMID:3289375
  Thompson EM et al. Multiple pterygium syndrome: evolution of the phenotype. J Med Genet 24:733-49 (1987) PMID:3430553
  Vogt J et al. CHRNG genotype-phenotype correlations in the multiple pterygium syndromes. J Med Genet 49:21-6 (2012) doi:10.1136/jmedgenet-2011-100378
  Michalk A et al. Acetylcholine receptor pathway mutations explain various fetal akinesia deformation sequence disorders. Am J Hum Genet 82:464-76 (2008) doi:10.1016/j.ajhg.2007.11.006
  Mayhew JF and Mychaskiw G. Escobar syndrome: is this child prone to malignant hyperthermia? Paediatr Anaesth 19:69-70 (2009) doi:10.1111/j.1460-9592.2008.02856.x
